Causal activity model. Organism: Saccharomyces cerevisiae S288C.

1. RNA binding, enabled by RPL16A [PMID 6337137]
   occurs in: nucleolus [PMID 27374275]
   part of: maturation of LSU-rRNA [PMID 27374275]

2. RNA binding, enabled by RPL16B [PMID 6337137]
   occurs in: nucleolus [PMID 27374275]
   part of: maturation of LSU-rRNA [PMID 27374275]

Gene products: RPL16A, RPL16B

Model: role of L16 in ribosome biogenesis